Category: Lynch syndrome I (site-specific colonic cancer)
Organism: Homo sapiens
Source: DisGeNet, disease

Members (3):
- EPCAM, MSH2, PMS1